Curated chemical-gene interactions, Comparative Toxicogenomics Database
Organism: Rattus norvegicus

The compound results in increased expression of protein:
- Mlkl, Ripk1, Ripk3 (PMID 29860048)

Compound: 3-chloro-1,2-propanediol 1-palmitate (MeSH C000625943)
